Organism: Homo sapiens

Ligands in cell-cell communication lists:
CER1 (Cerberus): listed by OmniPath ligrecextra; inhibition
DKK1 (Dickkopf-related protein 1): listed by OmniPath ligrecextra; inhibition; PMID 11448771, 17804805, 22807036
DKK2 (Dickkopf-related protein 2): listed by OmniPath ligrecextra; inhibition
DKK4 (Dickkopf-related protein 4): listed by OmniPath ligrecextra; inhibition
DRAXIN (Draxin): listed by OmniPath ligrecextra; inhibition
FRZB (Secreted frizzled-related protein 3): listed by OmniPath ligrecextra; inhibition
IGFBP4 (Insulin-like growth factor-binding protein 4): listed by OmniPath ligrecextra; inhibition
NOTUM (Palmitoleoyl-protein carboxylesterase NOTUM): listed by OmniPath ligrecextra; inhibition
PORCN (Protein-serine O-palmitoleoyltransferase porcupine): listed by OmniPath ligrecextra; stimulation
RSPO1 (R-spondin-1): listed by OmniPath ligrecextra; stimulation
RSPO2 (R-spondin-2): listed by OmniPath ligrecextra; stimulation
RSPO3 (R-spondin-3): listed by OmniPath ligrecextra; stimulation
RSPO4 (R-spondin-4): listed by OmniPath ligrecextra; stimulation
SERPINF1 (Pigment epithelium-derived factor): listed by OmniPath ligrecextra; inhibition
SFRP1 (Secreted frizzled-related protein 1): listed by OmniPath ligrecextra; inhibition
SFRP2 (Secreted frizzled-related protein 2): listed by OmniPath ligrecextra; inhibition
SFRP4 (Secreted frizzled-related protein 4): listed by OmniPath ligrecextra; inhibition
SFRP5 (Secreted frizzled-related protein 5): listed by OmniPath ligrecextra; inhibition
SOST (Sclerostin): listed by OmniPath ligrecextra; inhibition
SOSTDC1 (Sclerostin domain-containing protein 1): listed by OmniPath ligrecextra; inhibition
WIF1 (Wnt inhibitory factor 1): listed by OmniPath ligrecextra; inhibition; PMID 19755491

Receptor: WNT9A
Protein name: Protein Wnt-9a